Data on one enzyme class from the literature (BRENDA)

Natural substrates and products:
- CDP-choline + 1-alkenyl-2-acylglycerol -> CMP + plasmenylcholine; Cavia porcellus [Wientzek 1987]

Specific activity:
- 0.00009 µmol/min/mg (heart microsomes); Cavia porcellus [Wientzek 1987]

Localisation:
- microsome; Cavia porcellus [Wientzek 1987]

Source tissue:
- heart; Cavia porcellus [Wientzek 1987]

Enzyme: EC 2.7.8.22: 1-alkenyl-2-acylglycerol choline phosphotransferase.
KEGG pathways: Ether lipid metabolism
MetaCyc pathways: plasmalogen biosynthesis I (aerobic)
Protein:
- Cavia porcellus [Wientzek 1987]

References:
[Wientzek 1987] Wientzek, M.; Man, R.Y.K.; Choy, P.C. Choline glycerophospholipid biosynthesis in the guinea pig heart (1987), Biochem. Cell Biol., 65, 860-868.